3'-dehydrocarminate deglycosidase
Rhea reaction RHEA:76567

Enzyme classification: EC 4.1.99.28, 3'-dehydrocarminate deglycosidase
Equation: 3'-dehydrocarminate + H(+) = kermesate + 1,5-anhydro-D-erythro-hex-1-en-3-ulose
Left side:
- 3'-dehydrocarminate [3'-dehydrocarminate(2−)]: CHEBI:192513; formula C22H16O13, charge -2; SMILES Cc1c(C(=O)[O-])c(O)cc2c1C(=O)c1c(O)c([C@@H]3O[C@H](CO)[C@@H](O)C(=O)[C@H]3O)c([O-])c(O)c1C2=O
- H(+) [hydron]: CHEBI:15378; formula H, charge 1; SMILES [H+]
Right side:
- kermesate: CHEBI:149530; formula C16H9O8, charge -1; SMILES Cc1c(C(=O)[O-])c(O)cc2c1C(=O)c1c(O)cc(O)c(O)c1C2=O
- 1,5-anhydro-D-erythro-hex-1-en-3-ulose: CHEBI:195275; formula C6H8O5, charge 0; SMILES O=C1C(O)=CO[C@H](CO)[C@H]1O
Reaction SMILES (left to right): CC1=C(C(=O)[O-])C(O)=CC2=C1C(=O)C1=C(O)\C([C@@H]3O[C@H](CO)[C@@H](O)C(=O)[C@H]3O)=C([O-])/C(O)=C\1C2=O.[H+]>>CC1=C(C(=O)[O-])C(O)=CC2=C1C(=O)C1=C(O)\C=C(O)/C(O)=C\1C2=O.O=C1C(O)=CO[C@H](CO)[C@H]1O
Status: approved, chemically balanced.
Cross-references: MetaCyc RXN-23266; KEGG R13184

Enzymes curated in Swiss-Prot (2 proteins, 1 organisms):
- Microbacterium sp: carB, 3'-dehydrocarminate deglycosidase alpha subunit (P0DXE5; experimental; PMID:34728636); carC, 3'-dehydrocarminate deglycosidase beta subunit (P0DXE6; experimental; PMID:34728636)

Literature: PMID:34728636
